Kinetic measurements of one enzymatic reaction
Escherichia coli: trans-aconitate 2-methyltransferase (EC 2.1.1.144).
  forward direction; rate law Michaelis-Menten; recombinant; pH 7, 37 °C; Vmax/Km(Citrate) 5e-07 l g^-1 s^-1, Km(Citrate) 0.045 ± 0.014 M, concentration(S-Adenosyl-L-methionine) 2e-06 M, concentration(Citrate) 0.0002 to 0.05 M, Vmax 2e-08 ± 5e-09 mol s^-1 g^-1
Also curated for: Escherichia coli EC 2.1.1.144 trans-aconitate 2-methyltransferase (PMID 11695919); Saccharomyces cerevisiae EC 2.1.1.145 trans-aconitate 3-methyltransferase (PMID 11695919).

Reaction: S-Adenosyl-L-methionine + Citrate <-> Unknown + S-Adenosyl-L-homocysteine (SABIO-RK)
MetaNetX Reaction: MNXR172909